EC 3.4.14.9: tripeptidyl-peptidase I (BRENDA) (part 3 of 3)
Reaction: Release of an N-terminal tripeptide from a polypeptide, but also has endopeptidase activity.

Protein in Sus scrofa: pregnant sow [McDonald 1985]
Natural substrates and products in Sus scrofa: exopeptidase involved in intracellular (lysosomal) degradation of collagen fibrils [McDonald 1985]
Substrates and products in Sus scrofa: Gly-Pro-Ala 4-nitroanilide + H2O -> Gly-Pro-Ala + 4-nitroaniline (at 20% the rate of Gly-Pro-Met 4-nitroanilide hydrolysis) [McDonald 1985]; Gly-Pro-Arg-7-amido-4-methylcoumarin + H2O -> ? (at 10% the rate of Gly-Pro-Met 4-methylcoumarin 7-amide hydrolysis) [McDonald 1985]; Gly-Pro-Leu 2-naphthylamide + H2O -> Gly-Pro-Leu + 2-naphthylamine (at 30% the rate of Gly-Pro-Met 2-naphthylamide hydrolysis) [McDonald 1985]; Gly-Pro-Met 2-naphthylamide + H2O -> Gly-Pro-Met + 2-naphthylamine [McDonald 1985]; Gly-Pro-Met 4-nitroanilide + H2O -> Gly-Pro-Met + 4-nitroaniline [McDonald 1985]; Gly-Pro-Met-7-amido-4-methylcoumarin + H2O -> Gly-Pro-Met + 7-amino-4-methylcoumarin [McDonald 1985]; N-terminal exopeptidase that removes tripeptide units provided the P3 residue is unsubstituted [McDonald 1985]; Met-2-naphthylamide, succinyl-Gly-Pro-Met 2-naphthylamide, Pro-Met-7-amido-4-methylcoumarin, Met-7-amido-4-methylcoumarin, methoxysuccinyl-Gly-Pro-Met-7-amido-4-methylcoumarin, benzyloxy-Arg-Arg-7-amido-4-methylcoumarin, Arg-7-amido-4-methylcoumarin, Pro-Ala-4-nitroanilide, Ala 4-nitroanilide, tert-butyloxycarbonyl-Gly-Pro-Ala 4-nitroanilide, benzoyl-Val-Pro-Arg 4-nitroanilide [McDonald 1985]; poly(Gly-Pro-Ala) + H2O -> Gly-Pro-Ala [McDonald 1985]; Val-Pro-Arg 4-nitroanilide + H2O -> Val-Pro-Arg + 4-nitroaniline (at 11% the rate of Gly-Pro-Met 4-nitroanilide hydrolysis) [McDonald 1985]
Inhibitors (-) in Sus scrofa: no inhibition: alkali-inactivated diisopropylfluoride, leupeptin; no inhibition by pepstatin; no inhibition: EDTA [McDonald 1985]
KM in Sus scrofa: 0.45 mM for Gly-Pro-Met 2-naphthylamide [McDonald 1985]
Specific activity in Sus scrofa: 0.516 µmol/min/mg [McDonald 1985]
Localisation in Sus scrofa: lysosome [McDonald 1985]
Source tissue in Sus scrofa: ovary [McDonald 1985]
Molecular weight in Sus scrofa: 55000 Da (gel filtration in the presence of 3 M urea) [McDonald 1985]; 250000 Da (enzyme aggregate, gel filtration) [McDonald 1985]
pH optimum in Sus scrofa: 4.3 (hydrolysis of Gly-Pro-Met 4-nitroanilide) [McDonald 1985]; 4.5 (hydrolysis of Gly-Pro-Met 2-naphthylamide) [McDonald 1985]; 5 (hydrolysis of Gly-Pro-Met 4-methylcoumarin 7-amide) [McDonald 1985]
Purification in Sus scrofa: partial [McDonald 1985]

Protein in Aspergillus oryzae: AO090166000084 (Q2U9N2) [Zhu 2012]
Function in Aspergillus oryzae: physiological function (both the total protease and tripeptidyl peptidase activities in the culture medium of a gene disruptant strain are decreased as compared to those of the control strain. The maximum yields of recombinant bovine chymosin and human lysozyme produced by the disruptants show approximately 2.9- and 1.7fold increases, respectively, as compared to their control strains. Tripeptidyl peptidase activity in the culture medium of the disruptant is decreased) [Zhu 2012]
Localisation in Aspergillus oryzae: cell wall (presence of recombinant fusion protein with enhanced green fluorescent protein) [Zhu 2012]
Source tissue in Aspergillus oryzae: culture fluid (presence of recombinant fusion protein with enhanced green fluorescent protein) [Zhu 2012]
Subunits in Aspergillus oryzae: x * 89000, fusion protein with enhanced green fluorescent protein, SDS-PAGE [Zhu 2012]
Molecular weight in Aspergillus oryzae: 89000 Da (x * 89000, fusion protein with enhanced green fluorescent protein, SDS-PAGE) [Zhu 2012]
Cloning in Aspergillus oryzae: expression as fusion protein with enhanced green fluorescent protein, in Aspergillus oryzae [Zhu 2012]
Names used in Aspergillus oryzae: AO090166000084 [Zhu 2012]; SedD [Zhu 2012]

Protein in Bos taurus: studied in [Doebber 1978]
Substrates and products in Bos taurus: no substrates are Ala-Phe-Pro-beta-naphthylamide (modeled after NH2-terminal tripeptide sequence of the alanyl monomer of bovine growth hormone), alanyl monomer of bovine growth hormone [Doebber 1978]; Phe-Pro-Ala 2-naphthylamide + H2O -> Phe-Pro-Ala + 2-naphthylamine (synthetic peptide modeled after NH2-terminal tripeptide sequence of the phenylalanyl monomer of bovine or rat growth hormone, fluorogenic substrate) [Doebber 1978]; phenylalanyl monomer of bovine growth hormone + H2O -> ? (cleaves 11 tripeptides sequentially from the NH2-terminus) [Doebber 1978]
Inhibitors (-) in Bos taurus: no inhibition by pepstatin [Doebber 1978]
Source tissue in Bos taurus: adenohypophysis [Doebber 1978]
Molecular weight in Bos taurus: 57000 Da [Doebber 1978]
pH optimum in Bos taurus: 4 [Doebber 1978]

Protein in Rattus norvegicus Wistar: Tpp1 (Q9EQV6) [Kondo 2016]
Substrates and products in Rattus norvegicus Wistar: Ala-Ala-Phe-7-amido-4-methylcoumarin + H2O -> Ala-Ala-Phe + 7-amino-4-methylcoumarin [Kondo 2016]; KWFFIQ-EDDnp + H2O -> KWF + FIQ-EDDnp (rat spleen and kidney homogenates cleave only at F-F bond) [Kondo 2016]; development of fluorescence resonance energy transfer (FRET) peptides using tryptophan as the fluorophore to study TPP-I hydrolytic properties. Solvent kinetic isotope effects show the importance of the free N-terminus amino group of the substrates, whose absence results in a more complex solvent-dependent enzyme-substrate interaction and catalytic process. To investigate the exopeptidase activity of TPP-I, the randomized sequence MCA-GXXFXXQ-EDDnp is assayed and the products of hydrolysis analyzed by Edman degradation. TTP-I retains its N-terminus tripeptidase character even in randomized sequences and the preferences at the prime sites are similar to those reported for tripeptidyl amino peptidase [Kondo 2016]; RWFFIQ-EDDnp + H2O -> RWF + FIQ-EDDnp (best substrate, rat spleen and kidney homogenates cleave only at F-F bond) [Kondo 2016]; RWFVIQ-EDDnp + H2O -> RWF + VIQ-EDDnp (rat spleen and kidney homogenates cleave only at F-V bond) [Kondo 2016]

Protein in Chlorocebus sabaeus: studied in [Sondhi 2005]
Source tissue in Chlorocebus sabaeus: brain [Sondhi 2005]
Application in Chlorocebus sabaeus: medicine (adeno-associated virus 2-mediated CLN2 gene transfer to rodent and non-human primate brain results in long-term TPP-I expression compatible with therapy for late infantile neuronal ceroid lipofuscinosis) [Sondhi 2005]

Protein in Mus musculus C57BL/6: Tpp1 (O89023) [Nemtsova 2018]
Substrates and products in Mus musculus C57BL/6: Ala-Ala-Phe-7-amido-4-methylcoumarin + H2O -> Ala-Ala-Phe + 7-amino-4-methylcoumarin [Nemtsova 2018]

Protein in Aspergillus oryzae ATCC 42149: AO090166000084 (Q2U9N2) [Zhu 2012]

References:
[Doebber 1978] Doebber, T.W.; Divor, A.R.; Ellis, S. Identification of a tripeptidyl aminopeptidase in the anterior pituitary gland: effect on the chemical and biological properties of rat and bovine growth hormones (1978), Endocrinology, 103, 1794-1804.
[McDonald 1985] McDonald, J.K.; Hoisington, A.R.; Eisenhauer, D.A. Partial purification and characterization of an ovarian tripeptidyl peptidase: a lysosomal exopeptidase that sequentially releases collagen-related (Gly-Pro-X) triplets (1985), Biochem. Biophys. Res. Commun., 126, 63-71.
[Sondhi 2005] Sondhi, D.; Peterson, D.A.; Giannaris, E.L.; Sanders, C.T.; Mendez, B.S.; De, B.; Rostkowski, A.B.; Blanchard, B.; Bjugstad, K.; Sladek, J.R.; Redmond, D.E.; Leopold, P.L.; Kaminsky, S.M.; Hackett, N.R.; Crystal, R.G. AAV2-mediated CLN2 gene transfer to rodent and non-human primate brain results in long-term TPP-I expression compatible with therapy for LINCL (2005), Gene Ther., 12, 1618-1632.
[Zhu 2012] Zhu, L.; Nemoto, T.; Yoon, J.; Maruyama, J.; Kitamoto, K. Improved heterologous protein production by a tripeptidyl peptidase gene (AosedD) disruptant of the filamentous fungus Aspergillus oryzae (2012), J. Gen. Appl. Microbiol., 58, 199-209.
[Kondo 2016] Kondo, M.Y.; Gouvea, I.E.; Okamoto, D.N.; Santos, J.A.; Souccar, C.; Oda, K.; Juliano, L.; Juliano, M.A. Analysis of catalytic properties of tripeptidyl peptidase I (TTP-I), a serine carboxyl lysosomal protease, and its detection in tissue extracts using selective FRET peptide substrate (2016), Peptides, 76, 80-86 .
[Nemtsova 2018] Nemtsova, Y.; Wiseman, J.; El-Banna, M.; Lobel, P.; Sleat, D. Inducible transgenic expression of tripeptidyl peptidase 1 in a mouse model of late-infantile neuronal ceroid lipofuscinosis (2018), PLoS ONE, 13, e0192286 .